UDP-N-acetyl-alpha-D-glucosamine <=> Mucopolysaccharide
KEGG reaction R00423

[Equation]
UDP-N-acetyl-alpha-D-glucosamine <=> Mucopolysaccharide

[Compounds]
* UDP-N-acetyl-alpha-D-glucosamine (C00043, C17H27N3O17P2)
* Mucopolysaccharide (C05114)

[Comment]
* incomplete reaction
* general reaction (see R05327, map00533 and map00534 )
